Pathway: protein lipoylation via endogenous pathway
Organism: Mus musculus (Mouse)

Class: Protein modification

Sub-pathway: protein N(6)-(lipoyl)lysine from octanoyl-[acyl-carrier-protein]
Step 1 of 2: Octanoyl-[acyl-carrier-protein]:protein N-octanoyltransferase LIPT2, mitochondrial, gene Lipt2, UniProt Q9D009, EC 2.3.1.181
  octanoyl-[ACP] + L-lysyl-[protein] => N(6)-octanoyl-L-lysyl-[protein] + holo-[ACP] + H(+) [RHEA:17665] PMID:29987032
  Location: Mitochondrion
Step 2 of 2: Lipoyl synthase, mitochondrial, gene Lias, UniProt Q99M04, EC 2.8.1.8
  [[Fe-S] cluster scaffold protein carrying a second [4Fe-4S](2+) cluster] + N(6)-octanoyl-L-lysyl-[protein] + 2 oxidized [2Fe-2S]-[ferredoxin] + 2 S-adenosyl-L-methionine + 4 H(+) = [[Fe-S] cluster scaffold protein] + N(6)-[(R)-dihydrolipoyl]-L-lysyl-[protein] + 4 Fe(3+) + 2 hydrogen sulfide + 2 5'-deoxyadenosine + 2 L-methionine + 2 reduced [2Fe-2S]-[ferredoxin] [RHEA:16585]
  Cofactors: [4Fe-4S] cluster
  Location: Mitochondrion
  Evidence for the pathway: by sequence model
